A compound

## Properties
  Formula: CH3F
  Exact mass: 34.0219
  Mol weight: 34.03

The compound described above: Fluoromethane
KEGG compound C11147
Also called: Methyl fluoride

## Cross-references
  CAS: 593-53-3
  PubChem: 13329
  ChEBI: 28826
  PDB-CCD: CF0[PDBj]
  NIKKAJI: J2.696D
